Left side:
- L-isoleucine [L-isoleucine zwitterion] (inside): CHEBI:58045; formula C6H13NO2, charge 0; SMILES CC[C@H](C)[C@H]([NH3+])C(=O)[O-]
Right side:
- L-isoleucine [L-isoleucine zwitterion] (outside): CHEBI:58045; formula C6H13NO2, charge 0; SMILES CC[C@H](C)[C@H]([NH3+])C(=O)[O-]
Reaction SMILES (left to right): CC[C@H](C)[C@H]([NH3+])C(=O)[O-]>>CC[C@H](C)[C@H]([NH3+])C(=O)[O-]
Status: approved, transport across a membrane, chemically balanced.

Enzymes curated in Swiss-Prot (8 proteins, 6 organisms):
- Homo sapiens (Human): SLC43A1, Large neutral amino acids transporter small subunit 3 (O75387; experimental; PMID:12930836); SLC43A2, Large neutral amino acids transporter small subunit 4 (Q8N370; experimental; PMID:15659399)
- Mus musculus (Mouse): Slc43a1, Large neutral amino acids transporter small subunit 3 (Q8BSM7; experimental; PMID:17322374); Slc43a2, Large neutral amino acids transporter small subunit 4 (Q8CGA3; by similarity)
- Bos taurus (Bovine): SLC43A2, Large neutral amino acids transporter small subunit 4 (Q0VCM6; by similarity)
- Escherichia coli (strain K12): yddG, Aromatic amino acid exporter YddG (P46136; curator inference; PMID:27281193)
- Pongo abelii (Sumatran orangutan) (Pongo pygmaeus abelii): SLC43A2, Large neutral amino acids transporter small subunit 4 (Q5RF58; by similarity)
- Xenopus tropicalis (Western clawed frog) (Silurana tropicalis): slc43a2, Large neutral amino acids transporter small subunit 4 (A4IHK6; by similarity)

Literature: PMID:15659399, PMID:27281193, PMID:12930836

These participants make up RHEA:70943: L-isoleucine(in) = L-isoleucine(out)
Cross-references: Reactome R-HSA-352103.3; Reactome R-HSA-352107.3; Reactome R-HSA-352191.4; Reactome R-HSA-352232.6; Reactome R-HSA-9672770.5
